MNXR135439: poly[(R)-3-hydroxyoctanoate] hydrolase

Reaction: Poly[(R)-3-hydroxyoctanoate]x (MNXM12712) = H2O (WATER)
Not balanced or not checked.
Compounds:
- Poly[(R)-3-hydroxyoctanoate]x (MNXM12712; chebi:8300), C8H14O2*2, charge 0, SMILES [*]O[C@H](CCCCC)CC([*])=O
- H2O (WATER; mnx:WATER), H2O, charge 0, SMILES [H]O[H]
EC numbers: 3.1.1.76 (poly(3-hydroxyoctanoate) depolymerase)

The same reaction in each source database:
- ModelSEED rxn06973 (poly[(R)-3-hydroxyoctanoate] hydrolase; R05796): H2O = Poly[(R)-3-hydroxyoctanoate]x
